# Clk1 (CDC-like kinase 1)

Organism: Mus musculus
Source: PhosphoSitePlus kinase-substrate dataset
Notation: residue and position, then seven residues on each side, with modifiable residues in lower case

Substrates (1):
- Thrap3 (thyroid hormone receptor associated protein 3): S243 RAsVsDLsPRERsPA in THRAP3_BCLAF1 (in vivo, human kinase)
